Toll-like receptor (TLR) signaling pathway
Negative regulatory approaches to the attenuation of Toll-like receptor signaling. Muhammad Ayaz Anwar, et al. Exp Mol Med. 2013 Feb;45(2):e11. PMC3584666, F1

Overview of the Toll-like receptor (TLR) signaling pathway. When TLRs are stimulated by their respective ligands, they dimerize and recruit downstream adaptor molecules, such as myeloid differentiation primary-response protein 88 (MyD88), MyD88-adaptor-like (MAL), Toll/interleukin (IL)-1 receptor (TIR)-domain-containing adaptor-inducing interferon-β (TRIF), TRIF-related adaptor molecule (TRAM), which activate other downstream molecules leading to the activation of signaling cascades that converge at the nuclear factor-κB (NF-κB), interferon (IFN) response factors (IRFs) and mitogen-activated protein (MAP) kinases. These molecules induce the transcription of several proinflammatory molecules, such as interleukin (IL)-6, IL-8, IL-12, and tumor necrosis factor α (TNF-α). The secretion of these molecules counters the threat posed by microbes and helps activate other immune components. AP1, activator protein 1; ATF, activating transcription factor; dsRNA, double-stranded RNA; ERK, extracellular signal-regulated kinase; IKK, inhibitor of kappa light polypeptide gene enhancer in B-cell kinase; IRAK, IL-1 receptor-associated kinase; JNK, c-Jun N-terminal kinase; LPS, lipopolysaccharide; MD, myeloid differentiation factor; MKK, MAPK kinase; NA, nucleic acid; TAB, transforming growth factor-β-activated kinase 1/MAP3K7-binding protein; TAK, transforming growth factor-activated kinase; TRAF, tumor necrosis factor receptor-associated factor; RIP1, receptor-interacting protein 1.

Text mining of the figure suggests these Homo sapiens genes: TLR4, TLR1, TLR2, TLR6, TLR5, MAL, MYD88, TLR8, TLR9, TLR7, IRAK4, IRAK1, TRAF6, TRAF3, TAB2, TAB1, TBK1, IRF3, IRF7
